Caption: Proteins are synthesized on ribosomes from the genetic information encoded in cellular DNA and undergo the major part of their folding in the cytoplasm after release from the ribosome. Newly synthesized proteins are translocated into the endoplasmic reticulum, where they fold into their 3D structures. Correctly folded proteins are transported to the Golgi complex and then delivered to the extracellular environment. Under certain circumstances, a folded protein is converted to a misfolded protein by various stresses, gene mutations or proteolysis. During normal conditions, misfolded proteins are detected by a quality-control mechanism and are degraded by the ubiquitin–proteosome pathway. A misfolded protein can be induced to form prefibrillar oligomers at higher concentrations and transported to form aggresomes. These aggregated proteins at the aggresome are targeted for degradation via macroautophagy. Accumulation of prefibrillar oligomers at the aggresome pathway may induce apoptosis. Curcumin, a potential antioxidant or anticancer compound may inhibit protein misfolding and/or aggregation. Protein aggregation can also be blocked by upregulation of molecular chaperones with heat shock protein (HSP)90 inhibitors (17-allylamino-demethoxygeldanamycin (AAG), 17-[dimethylaminoethylamino]-17-demethoxygeldanamycin (DMAG), STA-9090, STA-1474 and geldamycin) or HSP70 inhibitors, such as 2-phenylethyneusulfonamide. Aggregate clearance can be upregulated via inhibition of mTOR by rapamycin that inhibits macroautophagy. Analogues of rapamycin, such as CCI-779 (temsirolimus), RAD001 (everolimus) and AP23573, are likely to be the first mTOR-perturbing molecules to be approved for anticancer use in humans. Redrawn with permission of Cambridge University Press from [].
Paper: Proteomics: a strategy to understand the novel targets in protein misfolding and cancer therapy. Nagathihalli S Nagaraj, et al. Expert Rev Proteomics. ;7(4):613-623. PMC4339030, Figure 1
Pathway figure: Proteomics: a strategy to understand the novel targets in protein misfolding and cancer therapy
